Relations of Homo sapiens IL10 in Comparative Toxicogenomics Database, through Pathway Commons
Gene-to-gene relations here were derived automatically, often by joining two papers through a shared chemical. They need not mean that one gene acts on the other.

IL10 catalyses a step that follows the step catalysed by IL1B [PMID 12548226, 12743569, 19751497]; TNF [PMID 1993070, 12548226, 12743569].
IL10 catalyses a step that precedes the step catalysed by ABCC4 [PMID 7582491, 12548226, 22155354, 27659809]; AKR1C2 [PMID 8573067, 12548226]; APP [PMID 7582491, 12548226, 28721267]; CES1 [PMID 12548226, 21049984]; CES2 [PMID 12548226, 21049984]; CGA [PMID 7582491, 12548226, 21251947, 25016925]; CYP4A11 [PMID 7582491, 12548226, 23747687]; EGFR [PMID 7582491, 12548226, 16213893]; F2 [PMID 7582491, 12548226, 26385185]; IL1B [PMID 7582491, 11882577, 12548226, 12681956, 15180920, 17605605 and 3 more]; IL4 [PMID 7582491, 12548226, 19767084, 23688403]; LYPLA2 [PMID 12548226, 25301951]; PLA2G4A [PMID 7582491, 12548226, 20850495]; PTGS2 [PMID 7582491, 12548226, 18187276, 20850495, 21913898]; SLC22A7 [PMID 12548226, 15901346]; TNF [PMID 7582491, 12548226, 16784723, 17192516, 18549505, 21334316 and 1 more].
IL10 changes the state of ATF1 [PMID 7582491, 12164941, 12548226]; ATF3 [PMID 7582491, 12548226, 30409902]; BAX [PMID 7582491, 12548226]; CASP3 [PMID 7582491, 12548226, 25094029]; CASP9 [PMID 7582491, 12548226, 25094029]; CCL2 [PMID 7582491, 12548226, 21913898]; CCL3 [PMID 7582491, 12548226, 21913898]; CCL4 [PMID 7582491, 12548226, 21913898]; CREB1 [PMID 7582491, 12164941, 12548226]; CXCL10 [PMID 7582491, 12548226, 21913898]; CXCL8 [PMID 7582491, 12548226, 15698409, 17709599, 18832182, 21533553 and 1 more]; CYP19A1 [PMID 7582491, 12548226, 19001523, 20351196, 30409902]; DDIT3 [PMID 7582491, 12548226, 17709599]; EP300 [PMID 7582491, 12548226, 30409902]; ESRRA [PMID 7582491, 12548226, 20351196]; HIF1A [PMID 7582491, 12548226, 30409902]; HPGD [PMID 7582491, 12548226, 25526675]; IL12A [PMID 7582491, 11369638, 12548226]; IL12B [PMID 7582491, 11369638, 12548226]; IL13 [PMID 7582491, 12548226, 15788148]; IL4 [PMID 7582491, 12548226, 15788148]; IL5 [PMID 7582491, 12548226, 15788148]; IL6 [PMID 7582491, 12548226, 15379866, 20388727, 21533553, 21803157]; JUN; MMP9 [PMID 7582491, 12548226, 19880272].
IL10 changes the state of NR2F2 [PMID 7582491, 12548226, 19001523]; NR5A1 [PMID 7582491, 12548226, 19001523]; PARP1 [PMID 7582491, 12548226, 19289254]; PTGDR [PMID 7582491, 9579725, 12548226, 27636113]; PTGER1 [PMID 7582491, 12548226, 20335389]; PTGER2 [PMID 7582491, 12548226, 27636113, 30102254]; PTGER3 [PMID 7582491, 12548226, 17242161, 30102254]; PTGS2 [PMID 7582491, 12164941, 12548226]; PTK2 [PMID 7582491, 12548226, 12837940, 16396944]; SIRT1 [PMID 7582491, 12548226, 30409902]; STAR [PMID 7582491, 12548226, 19001523]; TNF [PMID 7582491, 12548226, 15379866, 20388727, 21803157, 21913898 and 1 more]; TP53 [PMID 7582491, 12548226, 18446786]; VEGFA [PMID 7582491, 12548226, 18832182]; WT1 [PMID 7582491, 12548226, 19001523].
IL10 controls consumption of prostaglandin D2 [PMID 12548226].
IL10 controls expression of ABCB1; ATG5; BIN1; CCND3 [PMID 17209053]; CD40LG [PMID 16173061]; CFTR; CXCL8 [PMID 1744584, 1940369, 1940799, 7594602, 7902377, 8102388 and 13 more]; ERBB4 [PMID 16173061]; FAS [PMID 16173061]; FASLG [PMID 16173061]; FGF8 [PMID 16173061]; FGF9 [PMID 16173061]; IL12A [PMID 1744584, 1940369, 1940799, 7594602, 7902377, 8102388 and 13 more]; IL12B [PMID 1744584, 1940369, 1940799, 7594602, 7902377, 8102388 and 13 more]; IL1B [PMID 1744584, 1940369, 1940799, 7594602, 7902377, 8102388 and 13 more]; IL2 [PMID 9580644]; IL3 [PMID 16173061]; IL6 [PMID 1744584, 1940369, 1940799, 7594602, 7902377, 8102388 and 13 more]; KDR [PMID 16173061]; LTA [PMID 16173061]; NOTCH2 [PMID 16173061]; NTF3 [PMID 16173061]; PDCD10 [PMID 16173061]; PDGFA [PMID 16173061]; PDGFRB [PMID 16173061].
IL10 controls expression of TNF [PMID 1744584, 1940369, 1940799, 7594602, 7902377, 8102388 and 16 more]; TNFRSF10A [PMID 16173061]; VEGFB [PMID 16173061]; VEGFC [PMID 16173061].
IL10 controls production of prostaglandin E2 [PMID 7582491, 12548226]; prostaglandin F2alpha [PMID 12548226].
IL10 has its expression controlled by ADM2 [PMID 34434487]; CSF1 [PMID 20580464]; CSF2; CTNNB1 [PMID 34434487]; FOXO3; HMOX1 [PMID 23390531]; HNRNPD [PMID 21135123]; HRH2 [PMID 11752121]; IFNA1 [PMID 23962110]; IFNA13 [PMID 23962110]; IFNB1; IFNG [PMID 16713974, 18490488, 29126656]; IL12A [PMID 11752121]; IL12B [PMID 11752121]; IL15; IL18; IL1B [PMID 22155307]; IL23A; IL6 [PMID 20580464]; INS [PMID 33476690]; MEG3 [PMID 35006638]; METTL3 [PMID 35363433]; NFE2L2 [PMID 22736252]; PPARG [PMID 32917723]; RYR1.
IL10 has its expression controlled by STAT3 [PMID 8621622, 8668165, 11104795, 11278729, 11960372, 15116091 and 17 more]; TF [PMID 33476690]; TGFB1 [PMID 21693323, 27783946]; TNF [PMID 30096344].
IL10 has its state changed by ABCC1 [PMID 12485947, 12504668, 15498506, 15561710, 15845416, 18214930 and 1 more]; ABCC2 [PMID 13678430, 17618502, 23638009, 26588473, 29681089, 32620109]; ABCC4 [PMID 16939481, 22162766]; ABCG2 [PMID 18214930, 20332504, 36094808, 37660740]; AGT [PMID 13678430, 29084084]; AGTR1 [PMID 17618502, 23638009, 26588473, 26599707, 32620109]; AKR7A2 [PMID 18214930, 22001351]; ALB [PMID 15640375, 16612254]; ALDH1A1 [PMID 16872382, 17209053, 27793605]; ALDH1A2 [PMID 10862743, 12547725, 16166285, 16368932, 16818722, 16872382 and 5 more]; ALDH1A3 [PMID 16207763, 16836633, 16872382, 17209053, 17473173, 17526768 and 2 more]; APP [PMID 17618502, 23638009, 26588473, 32620109, 33971107]; ATP7B [PMID 18214930, 24368744]; BDNF [PMID 13678430, 17172126]; BGN [PMID 18214930, 35234341]; BICD1 [PMID 17618502, 23638009, 26588473, 31846791, 32620109]; BMI1 [PMID 18214930, 21445297]; CA1 [PMID 17150331, 23720494]; CASP1 [PMID 17404311]; CAT [PMID 17618502, 23638009, 26588473, 30477822, 32620109]; CAV1 [PMID 13678430, 18296501]; CD28 [PMID 13678430, 14607919]; CD36 [PMID 21075133, 35380827]; CDH13 [PMID 17618502, 23638009, 26588473, 30476760, 32620109]; CPD [PMID 13678430, 21688280].
IL10 has its state changed by CPS1 [PMID 13678430, 14718356]; CRH [PMID 2831029, 8888355, 20570051, 29777833]; CSF1 [PMID 8193360, 13678430]; CSF1R [PMID 7884313, 13678430]; CSF2 [PMID 8193360, 13678430]; CXCL8 [PMID 18214930, 28238931]; CYP11B1 [PMID 16054388, 19900470, 22172629, 29777833]; CYP1A1 [PMID 17618502, 18214930, 23638009, 26588473, 29627601, 29681089 and 4 more]; CYP1A2 [PMID 12401345, 15155557, 17097115, 17618502, 18214930, 19135037 and 14 more]; CYP26A1 [PMID 16872382, 17209053, 18059332]; CYP26B1 [PMID 16872382, 17209053, 29379198]; CYP2A6 [PMID 29673796]; CYP2B6 [PMID 17618502, 23638009, 26588473, 29681089, 32620109]; CYP2C19 [PMID 17491020, 17618502, 18214930, 23638009, 26588473, 29681089 and 3 more]; CYP2C9 [PMID 12401345, 15155557, 24104198, 24246759, 25084468, 29555536 and 3 more]; CYP2D6 [PMID 17618502, 18214930, 21402134, 23559866, 23638009, 24246759 and 5 more]; CYP2E1 [PMID 10573527, 13678430, 15051535, 18214930, 18845238, 23559866 and 2 more]; CYP3A4 [PMID 17491020, 18214930, 21402134, 23559866, 25451576, 27485346 and 2 more]; CYP3A5 [PMID 18214930, 21402134, 23559866, 26302866]; DDAH2 [PMID 13678430, 32135237]; DEK [PMID 18214930, 28558019]; DHFR [PMID 21310277, 26974319]; EDN1 [PMID 11187978, 13678430]; EGF [PMID 1502195, 17150331]; EPO [PMID 18214930, 22013135].
IL10 has its state changed by ESR1 [PMID 13678430, 18296501, 31689473, 36094808]; F2 [PMID 8408661, 13678430, 22244921]; FOLR1 [PMID 19732866, 26974319]; GCLC [PMID 11673643, 12504668, 16599007, 17724089, 18214930, 18556457 and 3 more]; GCLM [PMID 12975258, 13678430, 17724089, 18214930, 32715377]; GEMIN4 [PMID 17618502, 23638009, 26588473, 32620109]; GRB14 [PMID 17618502, 23638009, 26588473, 27281273, 32620109]; GSK3B [PMID 18214930, 25246272]; GSS [PMID 18214930, 18487201]; GSTA1 [PMID 16890185, 18214930]; GSTM1 [PMID 18214930, 21925487, 25420021]; GSTP1 [PMID 17618502, 22228263, 23638009, 24117884, 24246759, 26588473 and 3 more]; HCAR2 [PMID 16386710, 16872382, 17209053]; HCAR3 [PMID 16386710, 16872382, 17209053]; HLA-DRB1 [PMID 13678430, 17075829]; HMOX1 [PMID 13678430, 15602829, 16872382, 17209053, 18214930, 20888885 and 1 more]; HSD11B1 [PMID 15877012, 16054388, 16751407, 22178014, 23264615, 26859423 and 1 more]; HSPA1B [PMID 16513158, 17150331]; IFNA1 [PMID 16005709, 17150331]; IFNA13 [PMID 16005709, 17150331]; IFNA2 [PMID 9722937]; IFNG [PMID 10205001, 11161985, 11520904, 11529938, 11907163, 11924914 and 14 more]; IL1A [PMID 1502195, 9278552, 13678430, 16968468, 17150331]; IL1B [PMID 1502195, 7519435, 8903404, 8982730, 9312173, 9576743 and 28 more]; IL1F10 [PMID 17618502, 23638009, 26588473, 31846791, 32620109].
IL10 has its state changed by IL1RN [PMID 17618502, 23638009, 26588473, 31846791, 32620109]; IL4 [PMID 12115740, 13678430]; IL5 [PMID 13678430, 18206661]; IL6 [PMID 16513158, 17150331, 17618502, 20471814, 21333594, 23638009 and 4 more]; INS [PMID 13678430, 16373398, 18214930, 23504962, 26739624, 28951307]; KCNQ1 [PMID 17618502, 23638009, 26588473, 27281273, 32620109]; KEAP1 [PMID 18214930, 21972102]; KLF4 [PMID 18214930, 21833590]; KNG1 [PMID 10535458, 12672649, 13678430]; LEP [PMID 9312173, 10965932, 13678430, 17150331]; MCOLN1 [PMID 17150331, 20864526]; MIR149 [PMID 17618502, 23638009, 26588473, 32620109, 34331613]; MIR182 [PMID 17150331, 22045813]; MIR183 [PMID 17150331, 22045813]; MIR96 [PMID 17150331, 22045813]; MPO [PMID 1666626, 17491020, 18214930, 23559866, 26262998, 31248982 and 2 more]; MT1A [PMID 22995156, 36094808]; MT2A [PMID 20303360, 21328412, 36094808]; MTHFR [PMID 16621645, 16690736, 17115185, 21869730, 26974319]; MYC [PMID 12226097, 18214930]; NAT2 [PMID 17618502, 23638009, 26588473, 29681089, 32620109]; NBDY [PMID 17150331, 23720494]; NFE2L2 [PMID 11287661, 18214930, 19608619, 20124447, 22546375, 24211276 and 3 more]; NGB [PMID 17150331, 19154338]; NNMT [PMID 18214930, 31909875].
IL10 has its state changed by NOS1 [PMID 10206825, 10956627, 13678430, 17098364, 25766886]; NOS2 [PMID 8975779, 9288130, 9706149, 9743513, 10188978, 10450786 and 60 more]; NOS3 [PMID 10956627, 11740345, 12677255, 13678430, 15207323, 15956360 and 12 more]; NOX5 [PMID 13678430, 18556569]; NQO1 [PMID 13678430, 17490654, 18214930, 19608619, 21034357]; NR3C1 [PMID 17716631, 29777833]; NR3C2 [PMID 16566900, 29777833]; OTUB1 [PMID 18214930, 35234341]; OXT [PMID 16554389, 29777833]; PARK7 [PMID 18214930, 18331584]; PDGFRB [PMID 18214930, 29857117]; PIK3CA [PMID 13678430, 25601987]; POMC [PMID 2831029, 9881897, 16551645, 21332028, 21396343, 21466837 and 1 more]; PON1 [PMID 18214930, 20079818]; PON3 [PMID 18214930, 20079818]; PPARG [PMID 13678430, 16527820, 16872382, 17209053]; PPCDC [PMID 17150331, 23720494]; PRKAA1 [PMID 13678430, 20580385]; PRKAA2 [PMID 17618502, 23638009, 26588473, 29753072, 32620109]; PRL [PMID 13678430, 21688280]; PSEN1 [PMID 17150331, 17618502, 21239495, 23638009, 26588473, 32620109 and 1 more]; PTGDS [PMID 16386710, 16872382, 17209053]; PTGS1 [PMID 16386710, 16872382, 17209053]; PTGS2 [PMID 13678430, 21300668]; PTMA [PMID 18214930, 19442654].
IL10 has its state changed by PTPRD [PMID 17618502, 23638009, 26588473, 27281273, 32620109]; RARA [PMID 16872382]; RARRES2; RDH10 [PMID 16872382, 16982809, 17209053]; RFK [PMID 18214930, 21308351]; SDR16C5 [PMID 16872382, 17209053, 27793605]; SLC11A2 [PMID 12388109, 17150331, 19306086, 22562489, 28904291, 36094808]; SLC16A1 [PMID 11024006, 19023563]; SLC19A1 [PMID 16750224, 16900951, 17325736, 26974319]; SLC22A11 [PMID 20639259, 21075133]; SLC22A12 [PMID 20639259, 21075133]; SLC22A6 [PMID 12388633, 15135802]; SLC22A9 [PMID 12388633, 15135802]; SLC29A1 [PMID 9722937, 20185188]; SLC30A1 [PMID 17150331, 18615482]; SLC30A2 [PMID 17065149, 17126599, 17150331, 17349999, 19494234, 19496757]; SLC30A3 [PMID 17150331, 17349999]; SLC30A5 [PMID 17150331, 17234632]; SLC30A8 [PMID 16984975, 17150331]; SLC39A1 [PMID 11301334, 12888280, 14525987, 15322118, 17126599, 17150331 and 1 more]; SLC39A14 [PMID 28904291, 36094808]; SLC39A2 [PMID 18214930, 18385089]; SLC39A4 [PMID 12801924, 14709598, 15322118, 17126599, 17150331, 17202136]; SLC39A6 [PMID 12839489, 17126599, 17150331, 18272141]; SLC39A8 [PMID 17150331, 18390834, 22345571, 26102734, 34822840, 36094808].
IL10 has its state changed by SLC47A1 [PMID 27871888, 36094808]; SLC47A2 [PMID 27871888, 36094808]; SLC7A11 [PMID 18214930, 35234341]; SLC7A7 [PMID 11544277, 13678430]; SLCO1B1 [PMID 16479312, 17618502, 18214930, 20176623, 22022402, 23454145 and 5 more]; SLCO1B3 [PMID 17618502, 20176623, 23638009, 26588473, 27128973, 29681089 and 1 more]; SLCO2B1 [PMID 20176623, 27128973]; SMOX [PMID 17491020, 23707493]; SNCA [PMID 18214930, 27026137, 27424009]; SOD1 [PMID 12489993, 13678430]; SOD2 [PMID 11929863, 13678430, 15130278, 17618502, 18214930, 20110409 and 5 more]; SRC [PMID 13678430, 18296501]; TAB2 [PMID 17618502, 23638009, 26588473, 32620109]; TBX19 [PMID 16390921, 29777833]; TGFB1 [PMID 11260395, 14732287, 18214930, 34769192]; TLR2 [PMID 15910421, 24035785]; TLR4 [PMID 15910421, 16224278, 23266719, 24035785]; TNF [PMID 7532385, 9535218, 10802230, 12723939, 13678430, 16492401 and 17 more]; TP53 [PMID 12967322, 18214930]; TRPM7 [PMID 17150331, 30770447, 32080757, 36094808]; TRPV1 [PMID 17618502, 23638009, 26588473, 26599707, 32620109]; TRPV5 [PMID 17150331, 23968883, 36094808]; TRPV6 [PMID 17150331, 21146870, 23968883, 36094808]; TYR [PMID 18214930, 20685355]; UBE2E2 [PMID 17618502, 23638009, 26588473, 27281273, 32620109].
IL10 has its state changed by VPS26A [PMID 17618502, 23638009, 26588473, 27281273, 32620109]; XDH [PMID 13678430, 20888885]; XPC [PMID 17618502, 23638009, 26588473, 26655675, 32620109].
IL10 is affected by (+)-catechin [PMID 15465739]; (1->3)-beta-D-glucan [PMID 9973430, 10072544, 11301049, 12115622, 15550091, 15845454 and 10 more]; (R)-adrenaline [PMID 10588509]; (R,R,R)-alpha-tocopherol [PMID 25551565]; 1,4-benzoquinone [PMID 17572062, 31958493]; 17beta-estradiol [PMID 20130130]; 2,2',4,4',5,5'-hexachlorobiphenyl [PMID 15319175]; 2,3,7,8-tetrachlorodibenzodioxine [PMID 12167310, 18684927, 19520675, 20044593, 21807014, 22262711 and 2 more]; 2-(2-amino-3-methoxyphenyl)chromen-4-one [PMID 15894585]; 2-naphthylamine [PMID 18247414]; 3,3',5,5'-tetrabromobisphenol A [PMID 25461914, 30055667]; 3,3',5-triiodo-L-thyronine [PMID 33476690]; 3-isobutyl-1-methyl-7H-xanthine [PMID 33476690]; 4'-hydroxydiclofenac [PMID 29777833]; 4,4'-sulfonyldiphenol [PMID 29195089, 29261303, 33312107]; 4-chloro-m-cresol [PMID 17707769, 21485675]; 4-methylhistamine [PMID 11752121]; 4-nonylphenol [PMID 20194071]; 4-octylphenol [PMID 20056579, 24039973]; 5-aza-2'-deoxycytidine [PMID 32905139]; 7-ketocholesterol [PMID 24727230, 24895526]; Arsenic [PMID 23962110, 27289040, 27838757, 35363433]; Bardoxolone methyl [PMID 26918785]; Bavachinin [PMID 37358659]; CGS-21680 [PMID 22923002].
IL10 is affected by Clonidine [PMID 16612254]; Cyclopamine [PMID 30578886]; DDE [PMID 31127943]; DDT [PMID 31127943]; Dimaprit [PMID 11752121]; Flavonoids analog [PMID 15465739]; GW 9662 [PMID 17475839, 17822917]; L-ascorbic acid [PMID 25551565]; Monobutylphthalate [PMID 32015430]; Monocyte locomotion inhibitory factor [PMID 16374615]; N,N,N',N'-tetrakis(2-pyridylmethyl)ethylenediamine [PMID 17150331, 19013360]; N,N-dimethylacetamide [PMID 27782292]; N-acetyl-L-cysteine [PMID 21424515, 26138014, 32620109]; Nicotine [PMID 18247414, 21237301, 29673796]; Nonylphenol [PMID 20056579, 24039973]; Ranitidine [PMID 11752121]; Resveratrol [PMID 15135313, 23251493, 23452621, 24035785, 24707119, 24895526]; Ro 41-5253 [PMID 16872382]; Rosiglitazone [PMID 17475839, 17822917, 21893696, 33476690]; Rosmarinic Acid [PMID 33476690]; S-(1,2-dichlorovinyl)-L-cysteine [PMID 35811015]; S-nitrosoglutathione [PMID 13678430]; SB 203580 [PMID 15894585, 17698565, 19100307, 21135123, 21586572, 35006638]; SB-202190 [PMID 17209053]; SCH 23390 [PMID 16985181].
IL10 is affected by Selenium [PMID 21481475]; Silver [PMID 22342292, 24462830]; Sodium salicylate [PMID 10328874]; Terfenadine [PMID 12925206]; Zinc deficiency [PMID 12888634, 17150331, 17622302, 18842795]; acrolein [PMID 17491020]; adapalene [PMID 17518990]; aflatoxin B1 [PMID 27153756]; albendazole [PMID 16861626]; all-trans-retinoic acid [PMID 15189689, 16322758, 16872382, 17209053, 17253143]; all-trans-retinyl palmitate [PMID 17377406]; alpha-naphthoflavone [PMID 11737050]; aluminium oxide [PMID 15183442]; amiodarone [PMID 34434487]; amphotericin B [PMID 17911647]; apigenin [PMID 30016632]; apilimod [PMID 17053051, 21348542]; asbestos [PMID 22076105, 22398240]; atrazine [PMID 18585445]; beclomethasone [PMID 9819297]; benzene-1,2,4-triol [PMID 17572062]; benzo[a]pyrene [PMID 11737050, 18247414, 22316170]; beryllium sulfate [PMID 33197057]; bisoprolol [PMID 19840533]; bisphenol A [PMID 25128825, 29777833].
IL10 is affected by bortezomib [PMID 19922463]; bryostatin 1 [PMID 15614042]; bucladesine [PMID 19273625]; butan-1-ol [PMID 29432896]; cadmium atom [PMID 18082304, 21481475, 32917723, 33592257, 34416349, 35301059 and 1 more]; cadmium dichloride [PMID 24954678, 26138014]; cadmium selenide [PMID 22342292]; caffeine [PMID 11278295, 16484216, 21485675, 28089782]; calciol [PMID 17822917, 21179201]; calcitriol [PMID 16322758, 22615136]; cannabidiol [PMID 34740670]; carbamate ester [PMID 19376255, 19455394]; carbon monoxide [PMID 33603036]; carteolol [PMID 37120125]; carvedilol [PMID 12722941, 16310260, 20017808]; catechol [PMID 17572062]; cefotaxime [PMID 16939481]; ceftazidime pentahydrate [PMID 16939481]; cefuroxime [PMID 16939481]; chitosan [PMID 21329777]; chlorpyrifos [PMID 23994500]; chrysin [PMID 30016632]; ciprofloxacin [PMID 16939481]; clenbuterol [PMID 15502056]; clionasterol [PMID 31112703].
IL10 is affected by cobalt dichloride [PMID 17291400]; cocaine [PMID 9787120, 16766138, 18719314]; cordycepin [PMID 12398919, 19051361]; cortisol [PMID 29777833, 33476690]; crocidolite asbestos [PMID 17331233, 22608188, 29523930]; crotonaldehyde [PMID 17491020]; curcumin [PMID 17979888, 23452621, 30016632]; dantrolene [PMID 17707769]; deguelin [PMID 22745725]; dexamethasone [PMID 19853017, 27568862, 33476690]; diazoxide [PMID 16612254]; diethyl maleate [PMID 31958493]; dimethoate [PMID 23994500]; dioxygen [PMID 22745725, 23452621, 23539316, 24223152, 26974319]; dobutamine [PMID 15502056]; doxorubicin [PMID 29959987]; emamectin benzoate [PMID 36269090]; ethanol [PMID 26470730]; famotidine [PMID 11752121]; folic acid [PMID 26974319]; fonofos [PMID 22847954]; formaldehyde [PMID 18082304, 18849615, 24844129]; fragrance [PMID 24768652]; fullerene [PMID 22342292]; fulvestrant [PMID 25128825].
IL10 is affected by furosemide [PMID 16612254]; gemcitabine [PMID 20531411]; genistein [PMID 23452621]; geraniol [PMID 24934659]; glucocorticoid [PMID 16384973]; glucuronoxylomannan [PMID 12864811]; glutathione [PMID 18214930]; halothane [PMID 21485675]; helenalin [PMID 15894585]; heroin [PMID 16766138]; hexachlorobenzene [PMID 15319175, 37169060]; histamine [PMID 11752121]; hydralazine [PMID 16612254]; hydrogen peroxide [PMID 11378323, 21179406]; hydroquinone [PMID 17572062, 23559866]; hydroxychloroquine [PMID 31082466]; ibrutinib [PMID 25049379, 26254443]; ibuprofen [PMID 19020770]; imiquimod [PMID 31082466]; indometacin [PMID 15135802]; ionomycin [PMID 17572062, 17685462, 19277450, 29777833]; isoniazide [PMID 28444390]; isovitexin 8-C-beta-glucoside [PMID 29567563]; ivermectin [PMID 16861626]; linoleic acid [PMID 16305726].
IL10 is affected by lipophosphoglycan [PMID 15910421]; lipopolysaccharide [PMID 9038718, 9085146, 9258252, 9722937, 10072544, 10328874 and 123 more]; lipoteichoic acid [PMID 11169223, 29311626]; lupeol [PMID 31112703]; luteolin [PMID 30016632]; lycopene [PMID 25551565]; mercury dichloride [PMID 20049214]; methotrexate [PMID 19100307, 25330300]; methyl isocyanate [PMID 19295137]; methyl methanesulfonate [PMID 23649840]; methylarsonous acid [PMID 20045430]; methylisothiazolinone [PMID 29110394]; mifepristone [PMID 22736252]; misoprostol [PMID 19273625]; mometasone furoate [PMID 9819297]; nickel atom [PMID 24768652]; nickel dichloride [PMID 27427241, 30016632]; nickel sulfate [PMID 11145678, 15347381]; nimesulide [PMID 14984594]; nitric oxide [PMID 13678430]; nitric oxide donor [PMID 13678430]; nitrogen dioxide [PMID 28669936]; ozone [PMID 33603036]; paclitaxel [PMID 14698135]; paracetamol [PMID 29777833].
IL10 is affected by paraquat [PMID 18441283, 19497220, 22230393, 22736252, 36108500]; parathion [PMID 22847954]; paroxetine [PMID 32020710]; peptidoglycan [PMID 11169223, 16224278]; perfluorooctane-1-sulfonic acid [PMID 21075133]; perfluorooctanoic acid [PMID 21075133]; perindopril [PMID 19840533]; phenanthridone [PMID 17579050]; phloretin [PMID 24707119]; phorbol 13-acetate 12-myristate [PMID 15502056, 15614042, 16374615, 17051331, 17572062, 17685462 and 3 more]; poly(I:C) [PMID 14678198, 16224278, 17698565, 23618096]; polycyclic arene [PMID 25048800, 30951957]; polyphenol [PMID 15465739]; polyphosphates [PMID 27458080]; polysaccharide [PMID 15894585, 25019244]; pomalidomide [PMID 15292067]; progesterone [PMID 20130130, 22615136]; propofol [PMID 17032661]; prostaglandin E2 [PMID 16303787, 19273625]; protein kinase inhibitor [PMID 28003376]; pyrethrins [PMID 35321623]; quercetin [PMID 17717114, 30016632]; reserpine [PMID 16985181]; resiquimod [PMID 16224278, 18490488]; ribavirin [PMID 9722937, 10190717, 17210188].
IL10 is affected by rolipram [PMID 9819297]; silibinin [PMID 24707119]; silver molecular entity [PMID 30096344]; simvastatin [PMID 20491794]; sirolimus [PMID 11169223]; sodium arsenate [PMID 35363433]; sodium arsenite [PMID 27427241, 28843991, 32760496, 32905139, 36209798]; sodium aurothiomalate [PMID 11824965]; sodium dichromate [PMID 12760830, 17685462]; sodium stibogluconate [PMID 9498473, 17911647, 20102417]; spironolactone [PMID 17051331]; stigmasterol [PMID 23454145]; sulfasalazine [PMID 17051331]; suramin [PMID 15914193]; syringic acid [PMID 33759321]; terbufos [PMID 22847954]; terbutaline [PMID 9258252, 10690878, 12417450]; thalidomide [PMID 16454849]; titanium dioxide [PMID 19695317, 22342292]; trichloroacetic acid [PMID 29953848]; vancomycin [PMID 16939481]; zidovudine [PMID 23962110]; zinc acetate [PMID 21974847].